YNCG0021W (SGD:S000006532)
Organism: Saccharomyces cerevisiae S288C
Type: Gene Ontology causal activity model

Annotated activities:
- YNCG0021W acts in translational elongation [curator inference: PMID 9023104]
- YNCG0021W has triplet codon-amino acid adaptor activity [match to sequence model: PMID 9023104]
Other statements:
- YNCG0021W (located in cytosol) [curator inference: PMID 9023104]